Reaction: alpha-D-xylose (MNXM146363) + H2O2 (MNXM732620) = O2 (MNXM735438) + xylitol (MNXM737068)
Mass and charge balanced.
Compounds:
- alpha-D-xylose (MNXM146363; chebi:28518), C5H10O5, charge 0, SMILES O[C@@H]1[C@@H](O)[C@@H](O)OC[C@H]1O
- H2O2 (MNXM732620; chebi:16240), H2O2, charge 0, SMILES [H]OO[H]
- O2 (MNXM735438; chebi:15379), O2, charge 0, SMILES O=O
- xylitol (MNXM737068; chebi:17151), C5H12O5, charge 0, SMILES OC[C@@H](O)[C@H](O)[C@@H](O)CO

The same reaction in each source database:
- MetaCyc: xylitol + dioxygen => alpha-D-xylopyranose + hydrogen peroxide
- ModelSEED: O2 + Xylitol = H2O2 + alpha-D-Xylose

Names: xylitol:oxygen oxidoreductase; alditol oxidase
EC numbers: 1.1.3.41 (alditol oxidase)
Source identifiers: MetaCyc 1.1.3.41-RXN, ModelSEED rxn39792
MetaNetX MNXR149764
